Ethinyl Estradiol
Chironomus tentans, Comparative Toxicogenomics Database, MeSH D004997

Ethinyl Estradiol results in decreased expression of mRNA:
- HBA, HBB (PMID 16624371)

Ethinyl Estradiol results in increased expression of mRNA:
- HSC70, HSP70 (PMID 16624371)
